# very-long-chain-(3R)-3-hydroxyacyl-CoA:NADP+ oxidoreductase
KEGG reaction R10826

## Equation
Very-long-chain (3R)-3-hydroxyacyl-CoA + NADP+ <=> Very-long-chain 3-oxoacyl-CoA + NADPH + H+

## Compounds
  NADPH (C00005, C21H30N7O17P3)
  NADP+ (C00006, C21H29N7O17P3)
  H+ (C00080, H)
  Very-long-chain 3-oxoacyl-CoA (C20877, C26H41N7O18P3SR)
  Very-long-chain (3R)-3-hydroxyacyl-CoA (C20878, C26H43N7O18P3SR)

## Substrate-product pairs
  NADPH / NADP+ (RC00001)
  Very-long-chain 3-oxoacyl-CoA / Very-long-chain (3R)-3-hydroxyacyl-CoA (RC00029)

## Pathways
  Fatty acid elongation (map00062)
  Metabolic pathways (map01100)
  Biosynthesis of secondary metabolites (map01110)

## Enzymes
  very-long-chain 3-oxoacyl-CoA reductase (EC 1.1.1.330)

## Orthologs
  17beta-estradiol 17-dehydrogenase / very-long-chain 3-oxoacyl-CoA reductase (HSD17B12, KAR, K10251): human HSD17B12; budding yeast IFA38; Arabidopsis KCR2, KCR1

## Comment
  Elongation of C16/C18 acyl-CoAs to very-long-chain acyl CoAs.

## Cross-references
  RHEA: 48683
